MNXR119430: reaction in the MetaNetX namespace

Reaction: pppGp(2'-5')A (MNXM1100617) + diphosphate (MNXM11) = GTP (MNXM1103553) + ATP (MNXM3)
Mass and charge balanced.
Compounds:
- pppGp(2'-5')A (MNXM1100617; metacycM:CPD-16785), C20H23N10O20P4, charge -5, SMILES NC1=NC2=C(N=CN2[C@@H]2O[C@H](COP(=O)([O-])OP(=O)([O-])OP(=O)([O-])[O-])[C@@H](OP(=O)([O-])OC[C@H]3O[C@@H](N4C=NC5=C(N)N=CN=C54)[C@H](O)[C@@H]3O)[C@H]2O)C(=O)N1
- diphosphate (MNXM11; chebi:33019), HO7P2, charge -3, SMILES [H]OP(=O)([O-])OP(=O)([O-])[O-]
- GTP (MNXM1103553; chebi:37565), C10H12N5O14P3, charge -4, SMILES NC1=NC2=C(N=CN2[C@@H]2O[C@H](COP(=O)([O-])OP(=O)([O-])OP(=O)([O-])[O-])[C@@H](O)[C@H]2O)C(=O)N1
- ATP (MNXM3; chebi:30616), C10H12N5O13P3, charge -4, SMILES NC1=NC=NC2=C1N=CN2[C@@H]1O[C@H](COP(=O)([O-])OP(=O)([O-])OP(=O)([O-])[O-])[C@@H](O)[C@H]1O

The same reaction in each source database:
- MetaCyc RXN-15539: ATP + GTP => pppGp(2'-5')A + diphosphate
- ModelSEED rxn41069: ATP + GTP = PPi + H+ + pppGp(2'-5')A
